Norethindrone
Danio rerio, Comparative Toxicogenomics Database, MeSH D009640

Norethindrone results in increased expression of mRNA:
- ar, esr1, nr3c2, vtg1 (PMID 22475373)

Norethindrone results in decreased expression of mRNA:
- ar (PMID 22475373)

Norethindrone results in increased expression of protein:
- cyp19a1b (PMID 27245768)

Norethindrone affects the expression of mRNA:
- pgr (PMID 22475373)

Interactions in context:
- Norethindrone binds to and results in increased activity of AR protein (PMID 33049310)
- [ESR1 protein co-treated with Norethindrone] results in increased expression of CYP19A1B protein (PMID 27245768)
- [ESR2A protein co-treated with Norethindrone] results in increased expression of CYP19A1B protein (PMID 27245768)
- [ESR2B protein co-treated with Norethindrone] results in increased expression of CYP19A1B protein (PMID 27245768)
- Finasteride inhibits the reaction [[ESR2B protein co-treated with Norethindrone] results in increased expression of CYP19A1B protein] (PMID 27245768)
- Fulvestrant inhibits the reaction [[ESR1 protein co-treated with Norethindrone] results in increased expression of CYP19A1B protein] (PMID 27245768)
- Fulvestrant inhibits the reaction [[ESR2A protein co-treated with Norethindrone] results in increased expression of CYP19A1B protein] (PMID 27245768)
- Fulvestrant inhibits the reaction [[ESR2B protein co-treated with Norethindrone] results in increased expression of CYP19A1B protein] (PMID 27245768)
- Norethindrone binds to and results in increased activity of ESR1 protein (PMID 33049310)
- Norethindrone binds to and results in increased activity of ESR2A protein (PMID 33049310)
- Norethindrone binds to and results in increased activity of ESR2B protein (PMID 33049310)
- Norethindrone binds to and results in decreased activity of THRAA protein (PMID 33049310)
- Norethindrone binds to and results in increased activity of THRB protein (PMID 33049310)
